C1a-C1b:*-O1a:C1y-C1y; C1y-C1y:*-*:C1a+C5x+O2x-C1b+C1y+O2x; C5x-C1y:*-*:C1y+C1y+O5x-C1y+C1y+O1a
KEGG reaction class RC02609 (atom-type changes at the reaction centre, the different atoms and the matched atoms)

[Substrate-product pairs]
- UDP-N-acetyl-alpha-D-glucosamine / UDP-2-acetamido-2,6-dideoxy-beta-L-arabino-hexos-4-ulose

[Reactions]
- UDP-N-acetyl-alpha-D-glucosamine <=> UDP-2-acetamido-2,6-dideoxy-beta-L-arabino-hexos-4-ulose + H2O (R09697)

[Pathways]
- Biosynthesis of various nucleotide sugars (rn00541)
- Metabolic pathways (rn01100)
- Biosynthesis of nucleotide sugars (rn01250)

[Orthologs]
- UDP-N-acetylglucosamine 4,6-dehydratase [EC:4.2.1.115] (K15894)
- UDP-N-acetylglucosamine 4,6-dehydratase [EC:4.2.1.115 4.2.1.135] (K24336)
